MNXR147725: ASPARTATE AMINOTRANSFERASE 4 or ASPARTATE AMINOTRANSFERASE 1 or ASPARTATE AMINOTRANSFERASE 5 or ASPARTATE AMINOTRANSFERASE 3 or ASPARTATE AMINOTRANSFERASE 2

Reaction: 3-sulfino-L-alanine + 2-oxoglutarate = 3-sulfinopyruvate + glutamate
Mass and charge balanced.
Compounds:
- 3-sulfino-L-alanine (MNXM1364516; chebi:61085), C3H6NO4S, charge -1, SMILES [NH3+][C@@H](CS(=O)[O-])C(=O)[O-]
- 2-oxoglutarate (MNXM1368744; chebi:16810), C5H4O5, charge -2, SMILES O=C([O-])CCC(=O)C(=O)[O-]
- 3-sulfinopyruvate (MNXM2484; chebi:140699), C3H2O5S, charge -2, SMILES O=C([O-])C(=O)CS(=O)[O-]
- glutamate (MNXM741172; chebi:14321), C5H8NO4, charge -1, SMILES [NH3+]C(CCC(=O)[O-])C(=O)[O-]
EC numbers: 2.6.1.1 (aspartate transaminase)

The same reaction in each source database:
- SABIO-RK 2523: 2-Oxoglutarate + 3-Sulfino-L-alanine = Glutamate + 3-Sulfinylpyruvate
- ModelSEED rxn31663 (ASPARTATE AMINOTRANSFERASE 4 or ASPARTATE AMINOTRANSFERASE 1 or ASPARTATE AMINOTRANSFERASE 5 or ASPARTATE AMINOTRANSFERASE 3 or ASPARTATE AMINOTRANSFERASE 2; R02619_c): 2-Oxoglutarate + 3-Sulfinoalanine = 3-Sulfinopyruvate + DL-Glutamate
